Text mining of the figure suggests these Homo sapiens genes: SOCS3, ACCS, TLR2, MYD88, TG

Caption: WEAF and its main active compounds alleviate NAFLD-induced inflammatory factors IL-6, IL-1β, and TNF-α through regulating TLR2/MYD88/NF-κB pathway, thereby regulating lipid metabolism-related SREBP1/PPAR-γ signaling, and reducing TG content and fatty acid formation
Paper: Computational-experimental study reveals direct target and bioactives of Ajania fruticulosa against NAFLD via TLR2/NF-κB/PPAR-γ signaling. Chaoyue Chen, et al. NPJ Sci Food. 2026;10(NA). PMC12920793, F10
Pathway figure: Proposed mechanisms underlying the anti-NAFLD effect of WEAF in obese mice
